Actinorhodin
KEGG compound C06691
Also called: Actinorhodine

[Properties]
Formula: C32H26O14
Exact mass: 634.1323
Mol weight: 634.54

[Reactions]
2 DHKred-OH <=> Actinorhodin (R06697)

[Pathways]
Biosynthesis of type II polyketide products (map01057)
Biosynthesis of secondary metabolites (map01110)

[Classification]
Compounds with biological roles > Antibiotics > Polyketides and nonribosomal peptides > Other polyketides
Lipids > PK  Polyketides > PK13 Aromatic polyketides > PK1303 Benzoisochromanquinones
Secondary metabolites in pathway maps [br08011.html] > Biosynthetic pathways and modules of secondary metabolites

[Cross-references]
CAS: 1397-77-9
PubChem: 8916
ChEBI: 2448
PDB-CCD: ZCT[PDBj]
J-GLOBAL: J480.353A
